Pathway figure: Proposed mechanisms for the GluOC therapeutic effects on hyperglycemia and hepatic steatosis in KKAy mice
Paper: Uncarboxylated osteocalcin ameliorates hepatic glucose and lipid metabolism in KKAy mice via activating insulin signaling pathway. Xiao-lin Zhang, et al. Acta Pharmacol Sin. 2020 Mar;41(3):383-393. PMC7470804, Fig. 8
Possible Homo sapiens genes, matched automatically to the figure's text: FOXO1, GSK3B, FAS, TG
